Large Wnt Pathway solutions
Pathway Analysis with Signaling Hypergraphs. Anna Ritz, et al. IEEE/ACM Trans Comput Biol Bioinform. ;14(5):1042-1055. PMC5810418, F8

Large Wnt Pathway solutions. (a) The shortest acyclic B-hyperpath in the signaling hypergraph, and (b) the same B-hypergraph organized by cellular compartment (hyperedges from s not shown). (c) The Steiner tree in the graph with complexes connecting s to TCF1 and LEF1 terminals. The Steiner tree was comprised of two of the five shortest paths in the graph with complexes representation ().

Automatic matches of the figure's words to Homo sapiens gene names (unchecked): APC, LRP6, CTNNB1, TLE4, TCF4, TLE2
